Deposition of Energy leads to Increase, Endothelial Dysfunction
Key event relationship 2780, AOP-Wiki
Upstream event: Deposition of Energy
Downstream event: Increase, Endothelial Dysfunction

Taxa (evidence): human (low), mouse (moderate), rat (moderate), rabbit (moderate)
Life stages: Adult (moderate), Juvenile (low), Not Otherwise Specified (moderate)
Sex: Male (moderate), Female (moderate), Unspecific (low)

Part of:
- Deposition of energy leads to abnormal vascular remodeling (AOP 470)

Description:
Energy deposition can lead to ionization events that can directly interact with molecules within the cell and can subsequently lead to biological changes such as the formation of free radicals and the initiation of DNA damage repair mechanisms. Different radiation types have different physical properties and as a result the biological effects on cells may differ. Dose and dose rate of the deposited energy also play a role as these factors affect the amount and rate of energy deposited (Donaubauer et al., 2020). Repeated or prolonged exposure to radiation can exhaust the protective effect of the endothelium and lead to endothelial dysfunction (Baselet et al., 2019). Consequently, cells within the vascular endothelium may lose their integrity and become senescent or apoptotic via alterations to signaling pathways related to cell survival, leading to dysregulation of vasodilation and eventual endothelial dysfunction (Deanfield et al., 2007; Bonetti et al., 2003). Activation of the endothelium, consisting of inflammation, proliferation, thrombosis and low nitric oxide, occurs as a normal response to pathological conditions and oxidative stress from deposited energy (Krüger-Genge et al., 2019).

Evidence collection:
The strategy for collating the evidence on radiation stressors to support the relationship is described in Kozbenko et al 2022. Briefly, a scoping review methodology was used to prioritize studies based on a population, exposure, outcome, endpoint statement.

Weight of evidence:
Overall weight of evidence: Moderate

Biological plausibility:
The biological plausibility surrounding the connection between deposition of energy leading to endothelial dysfunction is well-supported by reviews in the literature and mechanistic understanding. The impact on endothelial dysfunction from deposited energy onto cells may vary with the radiation source and associated parameters of dose, dose rate, and type, which can influence the amount of energy absorbed, among other factors such as tissue type.
Radiation types such as gamma rays, X-rays, and charged particles at doses ranging from 0.05-18 Gy and dose rates as low as 2.4 mGy/h induce endothelial dysfunction through an increase in cellular markers of apoptosis and cellular senescence in human cell and animal models as well as diminished relaxation response of vessels in animal models (Yentrepalli et al., 2013a; Yentrepalli et al., 2013b; Soucy et al., 2011; On et al., 2001; Hatoum et al., 2006; Soucy et al., 2010; Soloviev et al., 2003; Baselet et al., 2017; Shen et al., 2017). Following irradiation, endothelial cells may lose their integrity and become senescent or apoptotic via alterations to signaling pathways related to cell survival, leading to endothelial dysfunction (Deanfield et al., 2007; Bonetti et al., 2003; Guipaud et al. 2018). In vitro studies have shown that radiation increases endothelial permeability through both reducing levels of cell-cell contact proteins and increasing contractility of endothelial cells (Bouten et al. 2021). Senescent endothelial cells show changes in cell morphology, cell-cycle arrest, and increased senescence-associated β-galactosidase (SA-β-gal) staining. They also have a pro-inflammatory secretory phenotype, which further contributes to negative effects. These changes lead to endothelial dysfunction, which results in dysregulation of vasodilation (Wang et al., 2016; Hughson et al., 2018; Ramadan et al., 2021). Prolonged chronic inflammation following irradiation causes an ineffective healing process, further worsened by a decrease in endothelium-dependent relaxation. This leads to endothelial dysfunction, making the vasculature more vulnerable to damage from non-laminar flow (Sylvester et al., 2018). Since the endothelium is largely responsible for controlling fluid flow, dysfunctions in the endothelium can lead to fluid imbalance, blood pressure changes, and blood clot formation (Konukoglu & Uzun, 2017; Korpela & Liu, 2014; Verma et al., 2003).

Empirical evidence:
The empirical evidence supporting this KER is gathered from research utilizing both in vivo and in vitro models. Many in vitro studies have examined this relationship using human endothelial cell cultures, such as telomerase-immortalized coronary artery endothelial cells (TICAE) and human umbilical vein endothelial cells (HUVECs) (Baselet et al., 2017; Yentrapalli et al., 2013b). In vivo studies analyzed changes in murine aorta, white rabbit thoracic aorta, and rat aorta and microvessels (Hatoum et al., 2006; Shen et al., 2018; Soloviev et al., 2003; Soucy et al., 2010; Soucy et al., 2011). The evidence includes use of gamma, X-ray, and heavy ion radiation in the dose range of 0.05-18 Gy. SA-β-gal, a marker for cellular senescence, and therefore endothelial dysfunction, relaxation in response to acetylcholine (ACh) and apoptosis were examined in these studies (Baselet et al., 2017; Hatoum et al., 2006; Shen et al., 2018; Soloviev et al., 2003; Soucy et al., 2010; Soucy et al., 2011; Yentrapalli et al., 2013).
Dose Concordance
Studies using in vitro and in vivo models have shown that deposition of energy as produced by acute and chronic doses of ionizing radiation administered from 0.05-18 Gy, with dose rates ranging from 2.4 mGy/h to 2.43 Gy/min, cause endothelial dysfunction as indicated by cellular markers such as cellular senescence and apoptosis as well as decreased maximum relaxation response of vessels in response to ACh.
For example, chronic gamma irradiation of human endothelial cells at a dose rate as low as 2.4 mGy/h led to an increase of 2-fold in SA-β-gal staining (Yentrapalli et al., 2013a). A similar study showed that 4.1 mGy/h chronic gamma irradiation caused no significant changes after 0.69 Gy, but there was a 2-fold increase in SA-β-gal at 2.07 Gy and a 3-fold increase after 4.13 Gy (Yentrapalli et al., 2013b). Another study also looking at SA-β-gal found a 1.7-fold maximum increase in SA-β-gal after irradiating human endothelial cells with 0.05-2 Gy X-rays (Baselet et al., 2017). A study measuring radiation-induced apoptosis in mouse aorta found a 5-fold increase in the number of apoptotic cells after 18 Gy X-ray irradiation (Shen et al., 2018). 
Many studies have measured endothelial dysfunction through the relaxation response of vessels in response to ACh. After rabbit thoracic aortas were irradiated with 6 Gy gamma rays, there was a 0.5-fold decrease in maximum relaxation response to ACh, with a linear decrease in relaxation from 0, 1, 2, and 4 Gy gamma rays (Soloviev et al., 2003). A study that irradiated rat aorta with 0.5 and 1 Gy 56Fe ions found a 0.8-fold decrease in maximum relaxation response to ACh (Soucy et al., 2011). Microvessels from rat intestines irradiated with 2250 cGy of fractionated X-rays showed an ACh-induced maximum dilation of 3%, while controls showed a maximum dilation of 87%. A significant decrease was seen after only three doses of 250 cGy (Hatoum et al., 2006). Gamma ray irradiation of rat aorta at 5 Gy showed a 0.6-fold decrease in relaxation response to ACh (Soucy et al., 2010). Similar results were found in a study using 10 Gy gamma rays on rat aortas, which showed a 9% maximum relaxation response to ACh compared to the 48% maximum relaxation in the control group (On et al., 2001).
Time Concordance
There is moderate evidence to suggest a time concordance between the deposition of energy and endothelial dysfunction. A chronic gamma irradiation study at a dose rate of 2.4 mGy/h examined human endothelial cells in vitro after 1, 6, 10 and 12 weeks and showed an increase in SA-β-gal as early as 10 weeks, with levels remaining significantly increased at 12 weeks (Yentrapalli et al., 2013a). A study by the same group also looked at the effects of 4.1 mGy/h gamma rays on human endothelial cells in vitro, but at 1, 3 and 6 weeks of chronic irradiation, revealing an increase in cellular senescence, indicated by increased SA-β-gal, as soon as 3 weeks, with levels remaining significantly increased at 6 weeks (Yentrepalli et al., 2013b). After mouse aorta were irradiated with 18 Gy X-rays, the number of apoptotic cells were determined over 84 days. The number of apoptotic cells was significantly higher than the controls after 3, 7, 14, 28, and 84 days, but was highest (5-fold higher than control) after 7 days followed by a linear decrease (Shen et al., 2018). 
Similarly, rabbit thoracic aortas irradiated with 6 Gy gamma rays and exposed to ACh showed a 0.5-fold decrease in maximum relaxation after both 9 and 30 days (Soloviev et al., 2003). When rats were irradiated with 1 Gy 56Fe ions, ACh-induced relaxation in the aorta decreased 0.25-fold compared to controls 4 months after irradiation, and went from a 67.5% relaxation response in the control group to 59% in the irradiated group after 6 months (although this change was not statistically significant). Relaxation response to ACh remained non-significant at 8 months post-irradiation (Soucy et al., 2011). Young (2012) observed a transient, significant decrease in the monolayer resistance 3 hours after irradiation with 5 Gy of γ rays. In another study, a significant 6-fold transient decrease was observed in transmonolayer resistance at 3 hours post irradiation with 5 Gy of γ rays (Young & Smilenov, 2011).
Essentiality
Endothelial dysfunction can be triggered in response to an injury or a stressor. Therefore, with a reduction in stressor severity, there should be less endothelial dysfunction. As deposition of energy is a physical stressor, it cannot be blocked/decreased using chemicals; however, it can be shielded, though currently no available data used shielding of radiation and measured the impact on endothelial dysfunction. Since deposited energy initiates events immediately, the removal of deposited energy also supports the essentiality of the key event. Studies that do not deposit energy are observed to have no downstream effects.

Uncertainties and inconsistencies:
- Much evidence for this relationship comes from high dose studies (>2 Gy); further work is needed at varying doses and dose rates to better understand the relationship.

Known modulating factors:
Modulating factor | Details | Effects on the KER | References
Drug | Oxypurinol (Oxp) (a xanthine oxidase inhibitor) | Treatment led to increased endothelial relaxation response to ACh after irradiation. | (Soucy et al., 2011)
Drug | Vitamin C | Treatment increased the relaxation response to ACh after irradiation. | (On et al., 2001)
Drug | MnTBAP | Treatment restored vasodilation ability after irradiation. | (Hatoum et al., 2006)
Drug | Tempol | Treatment restored vasodilation ability after irradiation. | (Hatoum et al., 2006)
Drug | Human bone marrow stem cells | Both low and high doses decreased apoptosis after irradiation. | (Shen et al., 2018)

Quantitative understanding:
Examples of quantitative understanding of the relationship are shown in the table below. All data represented is statistically significant unless otherwise indicated.

Response-response relationship:
Dose Concordance 
Reference | Experiment Description | Result
Baselet et al., 2017 | In vitro. X-ray radiation was delivered to human endothelial cells at a dose rate of 0.5 Gy/min for total doses of 0.05, 0.1, 0.5 and 2 Gy. SA-β-gal activity was used as a marker for senescence and endothelial dysfunction and was measured 14 days post exposure. | SA-β-gal activity for all radiation doses was significantly elevated above the non-irradiated control and increased with an increase in radiation dose. At the highest dose of 2 Gy, there was a 1.7-fold increase compared to control.
Soucy et al., 2011 | In vivo. 3-4 months-old rats were whole body irradiated with 0.5 or 1 Gy of 56Fe ions before their aortas were harvested and the endothelium dependent vasodilation response to ACh was evaluated at 4 months post-irradiation. | A 0.5 Gy dose did not show significant changes to maximum relaxation response to ACh compared to non-irradiated control. Following a 1 Gy dose there was a 0.8-fold decrease in maximum relaxation response to ACh compared to non-irradiated control.
Soucy et al., 2010 | In vivo. 4-months-old rats were irradiated with 5 Gy of 137Cs, and the endothelium dependent vasodilation response to ACh of harvested aortas was evaluated. | There was a 0.6-fold decrease in maximum relaxation response to ACh in the aorta compared to the non-irradiated control.
Soloviev et al., 2003 | In vivo. The endothelium dependent vasorelaxation response to ACh of aortas from rabbits exposed to 6 Gy of 60Co whole body irradiation was evaluated 9 days post exposure. Furthermore, endothelium dependent relaxation response following exposure to 1, 2, and 4 Gy on the 7th day post exposure were also evaluated. | 9 days after exposure to 6 Gy, there was a 0.5-fold decrease in maximum relaxation response to ACh. At 7 days post irradiation, maximum relaxation response to ACh decreased with an increase in radiation dose, with 60% maximum relaxation at 0 Gy dropping down to 30% after 4 Gy.
Shen et al., 2018 | In vivo. 18 Gy of X-ray radiation was delivered to 8-week-old mice. Apoptosis was evaluated using TUNEL assays at 3-, 7-, 14-, 28- and 84-days post irradiation. | Apoptosis levels in 18 Gy irradiated groups were significantly elevated above sham irradiated control at all time points tested. The difference peaked 7-days post irradiation at a 5-fold increase compared to control.
Hatoum et al., 2006 | In vivo. Rats were whole body irradiated with up to 2250 cGy via 9 fractions of 250 cGy X-rays at a dose rate of 243 cGy/min. Endothelium dependent vasodilation response to ACh of harvested submucosal vessels was evaluated at various radiation doses. | After the final dose (total 22.5 Gy) there was a 0.03-fold decrease in maximum relaxation response to ACh in irradiated rat microvessels compared to non-irradiated controls. Following dose 1 and 2 (250 cGy and 500 cGy total dose), maximum dilation remained similar to non-irradiated control (~90% maximum dilation). However, following the third dose (750 cGy total), maximum dilation dropped below 10% and remained significantly below non-irradiated control levels for all remaining doses tested.

Time scale:
Time Concordance 
Reference | Experiment Description | Result
Yentrapalli et al., 2013a | In vitro. Chronic gamma irradiation (137Cs) was delivered to human umbilical vein endothelial cells (HUVECs) at a dose rate of 1.4 mGy/h or 2.4 mGy/h. SA-β-gal activity was used as a marker for premature endothelial cell senescence and was evaluated at 1-, 3-, 6-, 10- and 12-weeks post irradiation. | Between 1 to 6 weeks post irradiation no significant differences were observed between either of the irradiated groups and the sham irradiated control. At the 10- and 12-week time points, the 1.4 mGy/h exposure continued to show no significant changes from control, while the 2.4 mGy/h group showed a 1.7-fold increase at 10-weeks and 1.9-fold increase at 12-weeks.
Yentrapalli et al., 2013b | In vitro. Chronic gamma (137Cs) irradiation was delivered to human umbilical vein endothelial cells (HUVECs) at a dose rate of 4.1 mGy/h for up to 6 weeks for final doses of 0.69, 2.07 and 4.13 Gy. SA-β-gal activity was used as a marker for premature endothelial cell senescence and was evaluated at 1-, 3- and 6-weeks post exposure. | No significant changes in SA-β-gal activity were observed between irradiated and sham irradiated groups in the first week. SA-β-gal activity was significantly elevated in irradiated HUVECs at the 3- and 6-week timepoints, showing a 2-fold and 3-fold elevation above control respectively.
Soucy et al., 2011 | In vivo. 3-4 months-old rats were whole body irradiated with 0.5 or 1 Gy of 56Fe ions before their aortas were harvested and the endothelium dependent vasodilation response to ACh was evaluated. | At 4 months post radiation there was a 0.8-fold decrease in maximum relaxation response to ACh with a return to control levels by 6 months.
Soloviev et al., 2003 | In vivo. The maximum endothelium dependent vasorelaxation response to ACh of aortas from rabbits having been whole body irradiated to 6 Gy 60Co gamma-rays was evaluated 9- and 30-days post exposure. | At both 9- and 30-days post-irradiation there was a ~0.5-fold decrease in maximum relaxation response to ACh compared to non-irradiated control. There was no significant difference in maximum relaxation between the 9- and 30-day timepoints.
Shen et al., 2018 | In vivo. 18 Gy of X-ray radiation was delivered to 8-week-old mice with apoptosis levels being measured for up to 84 days post-irradiation in the aorta. | There was a significant increase of 3-fold in apoptosis as soon as 3 days post-irradiation with a peak of 7-fold after 7 days. There was a gradual return to a 3-fold increase by 84 days.
Young, 2012 | In vitro. Human umbilical vein endothelial cell (HUVEC) were exposed to 0 and 5 Gy of 137Cs γ rays at a dose rate of 0.79 Gy/min. Endothelial permeability and resistance changes were measured with Electric Cell Substrate Impedance Sensing (ECIS) technology and evaluated up to 8 hours post-irradiation. | A transient, significant decrease in the monolayer resistance 3 hours after irradiation with 5.0 Gy compared to the control.
Young & Smilenov, 2011 | In vitro. Human coronary arterial endothelial cells (HCAECs) were exposed to 0 and 5 Gy of 137Cs γ rays at a dose rate of 0.79 Gy/min. Endothelial permeability and resistance changes were measured with Electric Cell Substrate Impedance Sensing (ECIS) technology and evaluated up to 15 hours post-irradiation. | A significant 6-fold transient decrease was observed the in transmonolayer resistance at 3 hours post irradiation with 5 Gy compared to the control.

Feedback loops:
Not identified

Taxonomic applicability:
The evidence for the taxonomic applicability to humans is low as the majority of the evidence is from in vitro human-derived cells. The relationship is supported by both sexes of mouse, rat, and rabbit models. The in vivo studies were mostly undertaken in adolescent or adult rats and mice. In addition, the relationship is likely at any life stage.

References:
Baselet, B. et al. (2019), “Pathological effects of ionizing radiation: endothelial activation and dysfunction”, Cellular and Molecular Life Science, Vol. 76, Springer, New York, https://doi.org/10.1007/s00018-018-2956-z.
Baselet, B. et al. (2017), “Functional Gene Analysis Reveals Cell Cycle Changes and Inflammation in Endothelial Cells Irradiated with a Single X-ray Dose”, Frontiers in pharmacology, Vol. 8, Frontiers Media SA, Lausanne, https://doi.org/10.3389/fphar.2017.00213.
Bonetti, P. O., L. O. Lerman and A. Lerman (2003), “Endothelial dysfunction: a marker of atherosclerotic risk”, Arteriosclerosis, thrombosis, and vascular biology, Vol. 23/2, Lippincott Williams & Wilkins, Philadelphia, https://doi.org/10.1161/01.atv.0000051384.43104.fc .
Bouten, R. M. et al. (2021), “Chapter Two - Effects of radiation on endothelial barrier and vascular integrity”, Tissue Barriers in Disease, Injury and Regeneration, Elsevier, Amsterdam, https://doi.org/10.1016/B978-0-12-818561-2.00007-
Deanfield, J. E., J. P. Halcox and T. J. Rabelink (2007), “Endothelial Function and Dysfunction”, Circulation, Vol. 115/10, Lippincott Williams & Wilkins, Philadelphia, https://doi.org/10.1161/CIRCULATIONAHA.106.652859.
Donaubauer, A. J. et al. (2020), “The Influence of Radiation on Bone and Bone Cells-Differential Effects on Osteoclasts and Osteoblasts”, International journal of molecular sciences, Vol. 21/7, Multidisciplinary Digital Publishing Institute, Basel, https://doi.org/10.3390/ijms21176377.
Guipaud, O. et al. (2018), “The importance of the vascular endothelial barrier in the immune-inflammatory response induced by radiotherapy”, The British journal of radiology, Vol.91/1089, Oxford University Press, Oxford. https://doi.org/10.1259/bjr.20170762
Hatoum, O. A. et al. (2006), “Radiation Induces Endothelial Dysfunction in Murine Intestinal Arterioles via Enhanced Production of Reactive Oxygen Species”, Arteriosclerosis, Thrombosis, and Vascular Biology, Vol. 26/2, Lippincott Williams & Wilkins, Philadelphia, https://doi.org/10.1161/01.ATV.0000198399.40584.8c
Hughson, R.L., A. Helm and M. Durante (2018), “Heart in space: Effect of the extraterrestrial environment on the cardiovascular system”, Nature Reviews Cardiology, Vol. 15/3, Nature Portfolio, London, https://doi.org/10.1038/nrcardio.2017.157.
Konukoglu, D., and H. Uzun (2017), “Endothelial Dysfunction and Hypertension”, Advances in experimental medicine and biology, Vol. 956, Springer, New York, https://doi.org/10.1007/5584_2016_90.
Korpela, E., and S. K. Liu (2014), “Endothelial perturbations and therapeutic strategies in normal tissue radiation damage”, Radiation oncology, Vol. 9, BioMed Central, London, https://doi.org/10.1186/s13014-014-0266-7.
Krüger-Genge, A. et al. (2019), “Vascular Endothelial Cell Biology: An Update”, International Journal of Molecular Sciences, Vol. 20/18, Multidisciplinary Digital Publishing Institute, Basel, https://doi.org/10.3390/IJMS20184411.
On, Y. K. et al. (2001), “Vitamin C prevents radiation-induced endothelium-dependent vasomotor dysfunction and de-endothelialization by inhibiting oxidative damage in the rat”, Clinical and experimental pharmacology & physiology, Vol. 28/10, Wiley-Blackwell, Hoboken, https://doi.org/10.1046/j.1440-1681.2001.03528.x.
Ramadan, R. et al. (2021), “The role of connexin proteins and their channels in radiation-induced atherosclerosis”, Cellular and molecular life sciences: CMLS, Vol. 78/7, Springer, New York, https://doi.org/10.1007/s00018-020-03716-3.
Shen, Y. et al. (2018), “Transplantation of bone marrow mesenchymal stem cells prevents radiation-induced artery injury by suppressing oxidative stress and inflammation”, Oxidative Medicine and Cellular Longevity, Vol. 2018, Hindawi, London, https://doi.org/10.1155/2018/5942916.
Soloviev, A. I. and I.V. Kizub (2019), “Mechanisms of vascular dysfunction evoked by ionizing radiation and possible targets for its pharmacological correction”, Biochemical pharmacology, Vol. 159, Elsevier, Amsterdam, https://doi.org/10.1016/j.bcp.2018.11.019.
Soloviev, A. I. et al. (2003), “Mechanisms of endothelial dysfunction after ionized radiation: selective impairment of the nitric oxide component of endothelium-dependent vasodilation”, British journal of pharmacology, Vol. 138/5, Wiley, https://doi.org/10.1038/sj.bjp.0705079
Soucy, K. G. et al. (2011), “HZE 56Fe-Ion Irradiation Induces Endothelial Dysfunction in Rat Aorta: Role of Xanthine Oxidase”, Radiation Research, Vol. 176/4, Radiation Research Society, Bozeman, https://doi.org/10.1667/RR2598.1.
Soucy, K. G. et al. (2010), “Dietary inhibition of xanthine oxidase attenuates radiation-induced endothelial dysfunction in rat aorta”, Journal of Applied Physiology, Vol. 108/5, American Physiological Society, Rockville, https://doi.org/10.1152/japplphysiol.00946.2009.
Sylvester, C. B. et al. (2018), “Radiation-Induced Cardiovascular Disease: Mechanisms and Importance of Linear Energy Transfer”, Frontiers in Cardiovascular Medicine, Vol. 5, Frontiers Media SA, Lausanne, https://doi.org/10.3389/fcvm.2018.00005.
Verma, S., M. R. Buchanan and T. J. Anderson (2003), “Endothelial function testing as a biomarker of vascular disease”, Circulation, Vol. 108/17, Lippincott Williams & Wilkins, Philadelphia, https://doi.org/10.1161/01.CIR.0000089191.72957.ED.
Wang, Y., M. Boerma and D. Zhou (2016), “Ionizing Radiation-Induced Endothelial Cell Senescence and Cardiovascular Diseases”, Radiation research, Vol. 186/2, Radiation Research Society, Bozeman, https://doi.org/10.1667/RR14445.1.  
Yentrapalli, R. et al. (2013a), “The PI3K/Akt/mTOR pathway is implicated in the premature senescence of primary human endothelial cells exposed to chronic radiation”, PloS one, Vol. 8/8, PLOS, San Francisco, https://doi.org/10.1371/journal.pone.0070024.
Yentrapalli, R. et al. (2013b), “Quantitative proteomic analysis reveals induction of premature senescence in human umbilical vein endothelial cells exposed to chronic low-dose rate gamma radiation”, Proteomics, Vol. 13/7, John Wiley & Sons, Ltd., Hoboken, https://doi.org/10.1002/pmic.201200463.
Young, E. F. (2012), “Transient impedance changes in venous endothelial monolayers as a biological radiation dosimetry response”, Journal of Electrical Bioimpedance, Vol. 3/1, Sciendo, Warsaw, https://doi.org/10.1667/rr2665.1
Young, E. F. and L. B. Smilenov (2011), “Impedance-based surveillance of transient permeability changes in coronary endothelial monolayers after exposure to ionizing radiation”, Radiation research, Vol. 176/4, BioOne, Washington, https://doi.org/10.1667/rr2665.1